PRRC1: innate immunity interactions
Curated in InnateDB. Organism: Homo sapiens.

APP interacts with PRRC1 (physical association). protein array, PMID 21832049